Curated chemical-gene interactions, Comparative Toxicogenomics Database
Organism: Rattus norvegicus

The compound results in increased expression of mRNA:
- mt-Cytb, Dnm1l, Fis1, Foxo1, Gpx1, Gpx4, Mfn1, Mfn2, mt-Nd1, Opa1, Sdha, Sod1 (PMID 29128369)
- Adipoq, Adipor1, Adipor2, Cd36, Lep, Lpl (PMID 18815186)
- Parp3, Psen1, Psen2, Sirt1, Sirt4, Sirt6 (PMID 28698968)

The compound results in decreased expression of mRNA:
- Nfkb1, Nrf1, Stat6 (PMID 29128369)

The compound results in decreased activity of protein:
- Parp1 (PMID 15829224)

Interactions in context:
- the compound inhibits the reaction [[[Oxygen deficiency co-treated with Blood Glucose deficiency] co-treated with [Oxygen co-treated with Blood Glucose]] results in decreased expression of AGER protein] (PMID 25446913)
- the compound inhibits the reaction [[[Oxygen deficiency co-treated with Blood Glucose deficiency] co-treated with [Oxygen co-treated with Blood Glucose]] results in decreased expression of AGER protein alternative form] (PMID 25446913)
- the compound inhibits the reaction [AGT protein results in increased activity of PARP1 protein] (PMID 21613793)
- the compound inhibits the reaction [AGT protein results in increased expression of FN1 mRNA] (PMID 21613793)
- the compound inhibits the reaction [AGT protein results in increased expression of FN1 protein] (PMID 21613793)
- the compound inhibits the reaction [AGT protein results in increased expression of PARP1 mRNA] (PMID 21613793)
- the compound inhibits the reaction [AGT protein results in increased expression of PARP1 protein] (PMID 21613793)
- the compound inhibits the reaction [AGT protein results in increased expression of SERPINE1 mRNA] (PMID 21613793)
- the compound inhibits the reaction [AGT protein results in increased expression of SERPINE1 protein] (PMID 21613793)
- the compound inhibits the reaction [Dichlorvos affects the localization of AIFM1 protein] (PMID 24231740)
- the compound inhibits the reaction [endotoxin, Escherichia coli results in decreased expression of ALB protein] (PMID 12006805)
- the compound inhibits the reaction [APP protein modified form results in decreased expression of GPX1 mRNA] (PMID 29128369)
- the compound inhibits the reaction [APP protein modified form results in decreased expression of MFN2 mRNA] (PMID 29128369)
- the compound inhibits the reaction [APP protein modified form results in decreased expression of SDHA mRNA] (PMID 29128369)
- the compound inhibits the reaction [APP protein modified form results in increased abundance of Reactive Oxygen Species] (PMID 29128369)
- the compound promotes the reaction [APP protein modified form results in decreased expression of NRF1 mRNA] (PMID 29128369)
- the compound promotes the reaction [APP protein modified form results in decreased expression of STAT6 mRNA] (PMID 29128369)
- [Methylnitronitrosoguanidine co-treated with the compound] results in increased activity of CASP3 protein (PMID 24476502)
- [the compound affects the susceptibility to Oxygen deficiency] which results in increased expression of CASP3 protein (PMID 17131054)
- the compound inhibits the reaction [Hydrogen Peroxide results in increased cleavage of CASP3 protein] (PMID 16505238)
- the compound inhibits the reaction [Hydrogen Peroxide results in increased cleavage of CASP9 protein] (PMID 16505238)
- the compound inhibits the reaction [EDN1 protein results in increased expression of and results in increased cleavage of PARP1 protein] (PMID 24932781)
- the compound inhibits the reaction [Ethanol results in increased expression of HMGB1 protein] (PMID 29339456)
- the compound inhibits the reaction [endotoxin, Escherichia coli results in increased expression of IL1B protein] (PMID 12006805)
- the compound inhibits the reaction [[Oxygen deficiency co-treated with Blood Glucose deficiency] results in increased expression of IL6 mRNA] (PMID 25221900)
- the compound inhibits the reaction [[Oxygen deficiency co-treated with Blood Glucose deficiency] results in increased secretion of IL6 protein] (PMID 25221900)
- the compound inhibits the reaction [endotoxin, Escherichia coli results in increased expression of MPO protein] (PMID 12006805)
- [the compound affects the susceptibility to Oxygen deficiency] which results in increased expression of PARP1 protein (PMID 17131054)
- the compound inhibits the reaction [Dichlorvos results in increased activity of PARP1 protein] (PMID 24231740)
- the compound inhibits the reaction [[Oxygen deficiency co-treated with Blood Glucose deficiency] results in increased expression of PARP1 protein modified form] (PMID 25221900)
- [the compound results in decreased activity of PARP1 protein] which results in decreased abundance of Poly Adenosine Diphosphate Ribose (PMID 15829224)
- the compound inhibits the reaction [Ethanol results in increased expression of PLA2G2A protein] (PMID 29339456)
- the compound inhibits the reaction [Ethanol results in increased expression of PLA2G4A protein] (PMID 29339456)
- the compound inhibits the reaction [Dichlorvos results in decreased activity of SOD2 protein] (PMID 24231740)
- the compound inhibits the reaction [endotoxin, Escherichia coli results in increased expression of TNF protein] (PMID 12006805)
- the compound inhibits the reaction [Lipopolysaccharides results in increased expression of TNF protein] (PMID 24476502)
- the compound inhibits the reaction [[Oxygen deficiency co-treated with Blood Glucose deficiency] results in increased expression of TNF mRNA] (PMID 25221900)
- the compound inhibits the reaction [[Oxygen deficiency co-treated with Blood Glucose deficiency] results in increased secretion of TNF protein] (PMID 25221900)

Effects on cell and tissue processes:
- the compound inhibits the reaction [Kainic Acid results in increased apoptotic chromosome condensation], in CA1 Region, Hippocampal, Neurons (PMID 28704930)
- the compound promotes the reaction [[Pilocarpine co-treated with Lithium Chloride] results in increased apoptotic process], in Dentate Gyrus, Astrocytes (PMID 31396050)
- the compound inhibits the reaction [Dichlorvos results in decreased ATP biosynthetic process], in PC12 Cells (PMID 24231740)
- the compound inhibits the reaction [N-Methylaspartate results in increased ATP metabolic process], in Retina (PMID 16903875)
- the compound inhibits the reaction [[N-Methylaspartate results in increased ATP metabolic process] which results in decreased abundance of Adenosine Triphosphate], in Retina (PMID 16903875)
- the compound inhibits the reaction [[Oxygen deficiency co-treated with Blood Glucose deficiency] results in increased ATP metabolic process], in Lung (PMID 25221900)
- the compound inhibits the reaction [[[Oxygen deficiency co-treated with Blood Glucose deficiency] results in increased ATP metabolic process] which results in decreased abundance of Adenosine Triphosphate], in Lung (PMID 25221900)
- the compound inhibits the reaction [Hydrogen Peroxide results in increased calcium ion import], in Pancreas, Cell Line, Tumor (PMID 24646700)
- [butyloxycarbonyl-aspartyl-fluoromethyl ketone co-treated with the compound] inhibits the reaction [Methylnitronitrosoguanidine results in increased cell death], in Embryo, Mammalian, Cerebral Cortex, Microglia, Cells, Cultured (PMID 24476502)
- [the compound co-treated with Pilocarpine] results in increased cell death, in CA3 Region, Hippocampal, Astrocytes (PMID 25101675)
- the compound inhibits the reaction [Hydrogen Peroxide results in increased cell death], in Pancreas, Cell Line, Tumor (PMID 24646700)
- the compound inhibits the reaction [Hydrogen Peroxide results in increased cell death], in PC12 Cells (PMID 15075382)
- the compound inhibits the reaction [Hydrogen Peroxide results in increased cell death], in Muscle, Skeletal, Myoblasts, Cell Line (PMID 26218895)
- the compound inhibits the reaction [Kainic Acid results in increased cell death], in CA1 Region, Hippocampal, Neurons (PMID 28704930)
- the compound inhibits the reaction [Methylnitronitrosoguanidine results in increased cell death], in Embryo, Mammalian, Cerebral Cortex, Microglia, Cells, Cultured (PMID 24476502)
- the compound inhibits the reaction [Pilocarpine results in decreased cell death], in CA1 Region, Hippocampal, Astrocytes (PMID 25101675)
- the compound inhibits the reaction [Pilocarpine results in decreased cell death], in CA3 Region, Hippocampal, Astrocytes (PMID 25101675)
- the compound inhibits the reaction [Pilocarpine results in increased cell death], in CA1 Region, Hippocampal, Neurons (PMID 25101675)
- the compound inhibits the reaction [Pilocarpine results in increased cell death], in CA3 Region, Hippocampal, Neurons (PMID 25101675)
- the compound inhibits the reaction [Pilocarpine results in increased cell death], in CA1 Region, Hippocampal, Astrocytes (PMID 25101675)
- the compound promotes the reaction [Pilocarpine results in increased cell death], in CA3 Region, Hippocampal, Astrocytes (PMID 25101675)
- the compound inhibits the reaction [Dichlorvos results in decreased cell population proliferation], in PC12 Cells (PMID 24231740)
- the compound inhibits the reaction [Oxygen deficiency results in decreased cell redox homeostasis], in Myoblasts, Cardiac, Cell Line (PMID 17131054)
- the compound inhibits the reaction [[Oxygen deficiency results in decreased cell redox homeostasis] which results in decreased abundance of Antioxidants], in Myoblasts, Cardiac, Cell Line (PMID 17131054)
- the compound inhibits the reaction [Streptozocin affects cell redox homeostasis], in Sciatic Nerve, Mitochondria (PMID 15298348)
- the compound inhibits the reaction [Streptozocin affects cell redox homeostasis], in Sciatic Nerve, Cytosol (PMID 15298348)
- butyloxycarbonyl-aspartyl-fluoromethyl ketone promotes the reaction [the compound inhibits the reaction [Methylnitronitrosoguanidine results in decreased cellular metabolic process]], in Embryo, Mammalian, Cerebral Cortex, Microglia, Cells, Cultured (PMID 24476502)
- the compound inhibits the reaction [Hydrogen Peroxide results in decreased cellular metabolic process], in Muscle, Skeletal, Myoblasts, Cell Line (PMID 26218895)
- the compound inhibits the reaction [Methylnitronitrosoguanidine results in decreased cellular metabolic process], in Embryo, Mammalian, Cerebral Cortex, Microglia, Cells, Cultured (PMID 24476502)
- the compound inhibits the reaction [Dichlorvos results in increased cellular response to DNA damage stimulus], in PC12 Cells (PMID 24231740)
- the compound inhibits the reaction [endotoxin, Escherichia coli results in decreased creatinine metabolic process], in Plasma (PMID 12006805)
- the compound inhibits the reaction [[endotoxin, Escherichia coli results in decreased creatinine metabolic process] which results in increased abundance of Creatinine], in Plasma (PMID 12006805)
- the compound inhibits the reaction [Potassium Dichromate results in decreased creatinine metabolic process], in Serum (PMID 18331393)
- the compound inhibits the reaction [[Potassium Dichromate results in decreased creatinine metabolic process] which results in increased abundance of Creatinine], in Serum (PMID 18331393)
- necrostatin-1 promotes the reaction [[the compound affects the susceptibility to [Oxygen deficiency co-treated with Blood Glucose deficiency]] which results in decreased DNA catabolic process, endonucleolytic], in Intestinal Mucosa (PMID 29605020)
- [the compound affects the susceptibility to [Oxygen deficiency co-treated with Blood Glucose deficiency]] which results in decreased DNA catabolic process, endonucleolytic, in Intestinal Mucosa (PMID 29605020)
- the compound promotes the reaction [[necrostatin-1 affects the susceptibility to [Oxygen deficiency co-treated with Blood Glucose deficiency]] which results in decreased DNA catabolic process, endonucleolytic], in Intestinal Mucosa (PMID 29605020)
- the compound inhibits the reaction [Oxygen deficiency results in increased DNA modification], in Myoblasts, Cardiac, Cell Line (PMID 17131054)
- the compound inhibits the reaction [[Oxygen deficiency results in increased DNA modification] which results in increased abundance of 8-Hydroxy-2'-Deoxyguanosine], in Myoblasts, Cardiac, Cell Line (PMID 17131054)
- the compound inhibits the reaction [Potassium Dichromate affects excretion], in Urine (PMID 18331393)
- the compound inhibits the reaction [[Potassium Dichromate affects excretion] which results in increased abundance of OGA protein], in Urine (PMID 18331393)
- the compound inhibits the reaction [Streptozocin results in increased glutamate biosynthetic process], in Sciatic Nerve (PMID 15298348)
- the compound inhibits the reaction [[Streptozocin results in increased glutamate biosynthetic process] which results in increased abundance of Glutamic Acid], in Sciatic Nerve (PMID 15298348)
- the compound inhibits the reaction [Dichlorvos results in decreased glutathione biosynthetic process], in PC12 Cells (PMID 24231740)
- necrostatin-1 promotes the reaction [the compound inhibits the reaction [[Oxygen deficiency co-treated with Blood Glucose deficiency] results in decreased intestinal epithelial structure maintenance]], in Intestinal Mucosa (PMID 29605020)
- the compound inhibits the reaction [[Oxygen deficiency co-treated with Blood Glucose deficiency] results in decreased intestinal epithelial structure maintenance], in Intestinal Mucosa (PMID 29605020)
- the compound promotes the reaction [necrostatin-1 inhibits the reaction [[Oxygen deficiency co-treated with Blood Glucose deficiency] results in decreased intestinal epithelial structure maintenance]], in Intestinal Mucosa (PMID 29605020)
- the compound inhibits the reaction [Streptozocin results in increased lactate biosynthetic process], in Sciatic Nerve (PMID 15298348)
- the compound inhibits the reaction [[Streptozocin results in increased lactate biosynthetic process] which results in increased abundance of Lactic Acid], in Sciatic Nerve (PMID 15298348)
- the compound results in decreased lactate biosynthetic process, in Sciatic Nerve (PMID 15298348)
- [the compound results in decreased lactate biosynthetic process] which results in decreased abundance of Lactic Acid, in Sciatic Nerve (PMID 15298348)
- the compound inhibits the reaction [Dichlorvos results in increased lipid catabolic process], in PC12 Cells (PMID 24231740)
- the compound inhibits the reaction [endotoxin, Escherichia coli results in increased lipid oxidation], in Intestines (PMID 12006805)
- the compound inhibits the reaction [endotoxin, Escherichia coli results in increased lipid oxidation], in Liver (PMID 12006805)
- the compound inhibits the reaction [[endotoxin, Escherichia coli results in increased lipid oxidation] which results in increased abundance of Malondialdehyde], in Intestines (PMID 12006805)
- the compound inhibits the reaction [[endotoxin, Escherichia coli results in increased lipid oxidation] which results in increased abundance of Malondialdehyde], in Liver (PMID 12006805)
- the compound inhibits the reaction [Oxygen deficiency results in increased lipid oxidation], in Myoblasts, Cardiac, Cell Line (PMID 17131054)
- the compound inhibits the reaction [[Oxygen deficiency results in increased lipid oxidation] which results in increased abundance of 4-hydroxy-2-nonenal], in Myoblasts, Cardiac, Cell Line (PMID 17131054)
- the compound inhibits the reaction [[Oxygen deficiency results in increased lipid oxidation] which results in increased abundance of Malondialdehyde], in Myoblasts, Cardiac, Cell Line (PMID 17131054)
- the compound inhibits the reaction [Potassium Dichromate results in increased lipid oxidation], in Kidney (PMID 18331393)
- the compound inhibits the reaction [[Potassium Dichromate results in increased lipid oxidation] which results in increased abundance of 4-hydroxy-2-nonenal], in Kidney (PMID 18331393)
- the compound inhibits the reaction [[Potassium Dichromate results in increased lipid oxidation] which results in increased abundance of Malondialdehyde], in Kidney (PMID 18331393)
- the compound promotes the reaction [[Oxygen deficiency co-treated with Glucose deficiency] results in decreased maintenance of blood-brain barrier], in Blood-Brain Barrier (PMID 23876515)
- the compound results in decreased maintenance of blood-brain barrier, in Blood-Brain Barrier (PMID 23876515)
- the compound inhibits the reaction [Hydrogen Peroxide results in decreased NAD biosynthetic process], in Muscle, Skeletal, Myoblasts, Cell Line (PMID 26218895)
- the compound inhibits the reaction [[Hydrogen Peroxide results in decreased NAD biosynthetic process] which results in decreased abundance of NAD], in Muscle, Skeletal, Myoblasts, Cell Line (PMID 26218895)
- the compound inhibits the reaction [Kainic Acid results in decreased NAD biosynthetic process], in Hippocampus (PMID 28704930)
- the compound inhibits the reaction [[Kainic Acid results in decreased NAD biosynthetic process] which results in decreased abundance of NAD], in Hippocampus (PMID 28704930)
- the compound inhibits the reaction [Kainic Acid results in decreased NADH dehydrogenase (ubiquinone) activity], in Hippocampus, Mitochondria (PMID 28704930)
- the compound inhibits the reaction [Hydrogen Peroxide results in increased necrotic cell death], in Heart, Myoblasts (PMID 23165319)
- the compound inhibits the reaction [[Oxygen deficiency co-treated with Glucose deficiency] results in increased negative regulation of cell population proliferation], in Astrocytes, Cells, Cultured (PMID 26072080)
- the compound results in increased negative regulation of cell population proliferation, in Insulin-Secreting Cells, Cell Line, Tumor (PMID 19513971)
- the compound inhibits the reaction [Potassium Dichromate results in increased negative regulation of glutathione peroxidase activity], in Serum (PMID 18331393)
- the compound results in increased negative regulation of mitochondrial membrane potential, in PC12 Cells (PMID 29128369)
- the compound inhibits the reaction [Oxygen deficiency results in increased negative regulation of oxidoreductase activity], in Myoblasts, Cardiac, Cell Line, Mitochondria (PMID 17131054)
- the compound inhibits the reaction [endotoxin, Escherichia coli results in increased negative regulation of protein secretion], in Plasma (PMID 12006805)
- the compound inhibits the reaction [endotoxin, Escherichia coli results in increased negative regulation of response to drug], in Aorta (PMID 12006805)
- the compound inhibits the reaction [[endotoxin, Escherichia coli results in increased negative regulation of response to drug] which results in decreased susceptibility to Phenylephrine], in Aorta (PMID 12006805)
- the compound inhibits the reaction [endotoxin, Escherichia coli inhibits the reaction [Acetylcholine results in increased negative regulation of vasoconstriction]], in Aorta (PMID 12006805)
- the compound inhibits the reaction [Lipopolysaccharides results in increased nitric oxide biosynthetic process], in Embryo, Mammalian, Cerebral Cortex, Microglia, Cells, Cultured (PMID 24476502)
- the compound inhibits the reaction [[Oxygen deficiency co-treated with Glucose deficiency] results in increased oncosis], in Astrocytes, Cells, Cultured (PMID 26072080)
- the compound promotes the reaction [Streptozocin results in increased phosphocreatine biosynthetic process], in Sciatic Nerve (PMID 15298348)
- [benzyloxycarbonylvalyl-alanyl-aspartyl fluoromethyl ketone affects the susceptibility to the compound] inhibits the reaction [Oxygen deficiency results in increased positive regulation of apoptotic DNA fragmentation], in Myoblasts, Cardiac, Cell Line (PMID 17131054)
- the compound inhibits the reaction [Oxygen deficiency results in increased positive regulation of apoptotic DNA fragmentation], in Myoblasts, Cardiac, Cell Line (PMID 17131054)
- the compound inhibits the reaction [[Oxygen deficiency co-treated with Blood Glucose deficiency] results in increased positive regulation of apoptotic process], in Lung (PMID 25221900)
- the compound promotes the reaction [N-Methylaspartate results in increased positive regulation of apoptotic process], in Retina (PMID 16903875)
- the compound promotes the reaction [[Oxygen deficiency co-treated with Glucose deficiency] results in increased positive regulation of apoptotic process], in Astrocytes, Cells, Cultured (PMID 26072080)
- the compound inhibits the reaction [Oxygen deficiency results in increased positive regulation of ATP metabolic process], in Myoblasts, Cardiac, Cell Line (PMID 17131054)
- the compound inhibits the reaction [[Oxygen deficiency results in increased positive regulation of ATP metabolic process] which results in decreased abundance of Adenosine Triphosphate], in Myoblasts, Cardiac, Cell Line (PMID 17131054)
- the compound results in increased positive regulation of blood-brain barrier permeability, in Brain (PMID 27157545)
- the compound inhibits the reaction [lipopolysaccharide, E. coli O26-B6 results in increased positive regulation of cellular extravasation], in Iris, Leukocytes, Mononuclear (PMID 11766996)
- 2-(4-nitrophenyl)-4-(4-fluorophenyl)-5-(4-pyridinyl)-1H-imidazole promotes the reaction [the compound inhibits the reaction [Hydrogen Peroxide results in increased positive regulation of cytolysis]], in Oligodendroglia, Cells, Cultured (PMID 15228596)
- 2-(4-nitrophenyl)-4-(4-fluorophenyl)-5-(4-pyridinyl)-1H-imidazole promotes the reaction [the compound inhibits the reaction [Hydrogen Peroxide results in increased positive regulation of cytolysis]], in Oligodendrocyte Precursor Cells, Cells, Cultured (PMID 15228596)
- benzyloxycarbonylvalyl-alanyl-aspartyl fluoromethyl ketone promotes the reaction [the compound inhibits the reaction [Hydrogen Peroxide results in increased positive regulation of cytolysis]], in Oligodendroglia, Cells, Cultured (PMID 15228596)
- benzyloxycarbonylvalyl-alanyl-aspartyl fluoromethyl ketone promotes the reaction [the compound inhibits the reaction [Hydrogen Peroxide results in increased positive regulation of cytolysis]], in Oligodendrocyte Precursor Cells, Cells, Cultured (PMID 15228596)
- the compound inhibits the reaction [Hydrogen Peroxide results in increased positive regulation of cytolysis], in Oligodendroglia, Cells, Cultured (PMID 15228596)
- the compound inhibits the reaction [Hydrogen Peroxide results in increased positive regulation of cytolysis], in Oligodendrocyte Precursor Cells, Cells, Cultured (PMID 15228596)
- the compound inhibits the reaction [[Oxygen deficiency co-treated with Glucose deficiency] results in increased positive regulation of cytolysis], in Cerebral Cortex, Neurons, Cells, Cultured (PMID 11179503)
- the compound inhibits the reaction [Streptozocin results in increased positive regulation of leukocyte adhesion to vascular endothelial cell], in Retina, Microvessels (PMID 15370362)
- necrostatin-1 promotes the reaction [the compound inhibits the reaction [[Oxygen deficiency co-treated with Blood Glucose deficiency] results in increased positive regulation of NAD+ ADP-ribosyltransferase activity]], in Intestinal Mucosa (PMID 29605020)
- the compound inhibits the reaction [endotoxin, Escherichia coli results in increased positive regulation of NAD+ ADP-ribosyltransferase activity], in Lung (PMID 12006805)
- the compound inhibits the reaction [[endotoxin, Escherichia coli results in increased positive regulation of NAD+ ADP-ribosyltransferase activity] which results in increased abundance of Poly Adenosine Diphosphate Ribose], in Lung (PMID 12006805)
- the compound inhibits the reaction [[Oxygen deficiency co-treated with Blood Glucose deficiency] results in increased positive regulation of NAD+ ADP-ribosyltransferase activity], in Intestinal Mucosa (PMID 29605020)
- the compound inhibits the reaction [Potassium Dichromate results in increased positive regulation of NAD+ ADP-ribosyltransferase activity], in Kidney (PMID 18331393)
- the compound inhibits the reaction [[Potassium Dichromate results in increased positive regulation of NAD+ ADP-ribosyltransferase activity] which results in increased abundance of Poly Adenosine Diphosphate Ribose], in Kidney (PMID 18331393)
- the compound inhibits the reaction [Oxygen deficiency results in increased positive regulation of NAD metabolic process], in Myoblasts, Cardiac, Cell Line (PMID 17131054)
- the compound inhibits the reaction [[Oxygen deficiency results in increased positive regulation of NAD metabolic process] which results in decreased abundance of NAD], in Myoblasts, Cardiac, Cell Line (PMID 17131054)
- the compound inhibits the reaction [Oxygen deficiency results in increased positive regulation of necrotic cell death], in Myoblasts, Cardiac, Cell Line (PMID 17131054)
- the compound inhibits the reaction [N-Methylaspartate results in increased positive regulation of neuron death], in Retinal Ganglion Cells (PMID 16903875)
- the compound inhibits the reaction [endotoxin, Escherichia coli results in increased positive regulation of nitric oxide biosynthetic process], in Plasma (PMID 12006805)
- the compound inhibits the reaction [[endotoxin, Escherichia coli results in increased positive regulation of nitric oxide biosynthetic process] which results in increased abundance of Nitrogen Oxides], in Plasma (PMID 12006805)
- the compound inhibits the reaction [Oxygen deficiency results in increased positive regulation of protein import into nucleus], in Myoblasts, Cardiac, Cell Line (PMID 17131054)
- the compound inhibits the reaction [[Oxygen deficiency results in increased positive regulation of protein import into nucleus] which affects the localization of AIFM1 protein], in Myoblasts, Cardiac, Cell Line (PMID 17131054)
- the compound inhibits the reaction [Oxygen deficiency results in increased positive regulation of reactive oxygen species biosynthetic process], in Myoblasts, Cardiac, Cell Line (PMID 17131054)
- the compound inhibits the reaction [[Oxygen deficiency co-treated with Blood Glucose deficiency] results in increased positive regulation of reactive oxygen species metabolic process], in Lung (PMID 25221900)
- the compound inhibits the reaction [[[Oxygen deficiency co-treated with Blood Glucose deficiency] results in increased positive regulation of reactive oxygen species metabolic process] which results in increased abundance of Reactive Oxygen Species analog], in Lung (PMID 25221900)
- the compound inhibits the reaction [Dichlorvos results in increased protein modification process], in PC12 Cells (PMID 24231740)
- [the compound affects the susceptibility to [Oxygen deficiency co-treated with Blood Glucose deficiency]] which results in decreased protein oxidation, in Intestinal Mucosa (PMID 29605020)
- [[the compound affects the susceptibility to [Oxygen deficiency co-treated with Blood Glucose deficiency]] which results in decreased protein oxidation] which results in decreased abundance of 3-nitrotyrosine, in Intestinal Mucosa (PMID 29605020)
- the compound inhibits the reaction [Oxygen deficiency results in increased protein oxidation], in Myoblasts, Cardiac, Cell Line (PMID 17131054)
- the compound inhibits the reaction [Potassium Dichromate results in increased protein oxidation], in Kidney (PMID 18331393)
- the compound inhibits the reaction [[Potassium Dichromate results in increased protein oxidation] which results in increased abundance of 3-nitrotyrosine], in Kidney (PMID 18331393)
- the compound inhibits the reaction [[Potassium Dichromate results in increased protein oxidation] which results in increased abundance of Aldehydes], in Kidney (PMID 18331393)
- the compound inhibits the reaction [[Potassium Dichromate results in increased protein oxidation] which results in increased abundance of Ketones], in Kidney (PMID 18331393)
- the compound inhibits the reaction [Ethanol results in increased protein poly-ADP-ribosylation], in Hippocampus, Entorhinal Cortex (PMID 29339456)
- the compound inhibits the reaction [Kainic Acid results in increased protein poly-ADP-ribosylation], in Hippocampus (PMID 28704930)
- the compound inhibits the reaction [N-Methylaspartate results in increased protein poly-ADP-ribosylation], in Retina (PMID 16903875)
- the compound inhibits the reaction [Oxygen deficiency results in increased protein poly-ADP-ribosylation], in Myoblasts, Cardiac, Cell Line (PMID 17131054)
- the compound inhibits the reaction [Streptozocin results in increased protein poly-ADP-ribosylation], in Sciatic Nerve (PMID 15298348)
- the compound inhibits the reaction [Dichlorvos results in increased reactive oxygen species metabolic process], in PC12 Cells (PMID 24231740)
- the compound inhibits the reaction [Dichlorvos affects regulation of mitochondrial membrane potential], in PC12 Cells (PMID 24231740)
- the compound inhibits the reaction [endotoxin, Escherichia coli results in decreased urate metabolic process], in Plasma (PMID 12006805)
- the compound inhibits the reaction [[endotoxin, Escherichia coli results in decreased urate metabolic process] which results in increased abundance of Urea], in Plasma (PMID 12006805)
- the compound inhibits the reaction [Potassium Dichromate results in decreased urate metabolic process], in Serum (PMID 18331393)
- the compound inhibits the reaction [[Potassium Dichromate results in decreased urate metabolic process] which results in increased abundance of Urea], in Serum (PMID 18331393)
- the compound inhibits the reaction [EDN1 protein inhibits the reaction [Acetylcholine inhibits the reaction [Phenylephrine results in increased vasoconstriction]]], in Aorta, Thoracic (PMID 24932781)
- the compound inhibits the reaction [EDN1 protein promotes the reaction [Phenylephrine results in increased vasoconstriction]], in Aorta, Thoracic (PMID 24932781)
- the compound inhibits the reaction [AGT protein inhibits the reaction [Acetylcholine results in increased vasodilation]], in Aorta, Thoracic (PMID 15502880)

Compound: N-(oxo-5,6-dihydrophenanthridin-2-yl)-N,N-dimethylacetamide hydrochloride (MeSH C434926)
